Pathway: CMP-3-deoxy-D-manno-octulosonate biosynthesis
Organism: Neisseria meningitidis serogroup C (strain 053442)

Class: Nucleotide-sugar biosynthesis

Sub-pathway: CMP-3-deoxy-D-manno-octulosonate from 3-deoxy-D-manno-octulosonate and CTP
Step 1 of 1: 3-deoxy-manno-octulosonate cytidylyltransferase, gene kdsB (NMCC_0629), UniProt A9M2V7, EC 2.7.7.38
  3-deoxy-alpha-D-manno-oct-2-ulosonate + CTP = CMP-3-deoxy-beta-D-manno-octulosonate + diphosphate [RHEA:23448]
  Location: Cytoplasm
  Evidence for the pathway: by sequence model
